Ortholog: ubiquitin carboxyl-terminal hydrolase 12/46
KEGG ortholog K11842
Symbol: USP12_46
EC: 3.4.19.12

## Functional classification
* KEGG Orthology (KO) > Brite Hierarchies > Protein families: metabolism > Peptidases and inhibitors
* KEGG Orthology (KO) > Brite Hierarchies > Protein families: genetic information processing > Ubiquitin system
* Enzymes > 3. Hydrolases > 3.4  Acting on peptide bonds (peptidases) > 3.4.19  Omega peptidases > 3.4.19.12  ubiquitinyl hydrolase 1
* Peptidases and inhibitors > Cysteine peptidases > Family C19: ubiquitin-specific protease family
* Ubiquitin system > Deubiquitinating enzyme (DUB) > Ubiquitin-specific proteases (UBPs) > UBP/USP

## Genes in model organisms
* Homo sapiens (human): USP12, USP46
* Mus musculus (house mouse): Usp12, Usp46
* Drosophila melanogaster (fruit fly): Usp12-46
* Caenorhabditis elegans (nematode): usp-46
* Arabidopsis thaliana (thale cress): UBP4, UBP3
* Rattus norvegicus (rat): Usp46, Usp12, Usp12l1
* Danio rerio (zebrafish): usp46, usp12b, usp12a
* Oryza sativa japonica (Japanese rice): 4329740, 4331901, 4336009

## Cross-references
* GO: 0004843

## References
* Cohn MA et al. UAF1 is a subunit of multiple deubiquitinating enzyme complexes. J Biol Chem 284:5343-51 (2009) PMID:19075014
